PANK3 (Homo sapiens): relations recorded in Recon X
These relations were computed from reaction records, so a cited paper may support only one of the underlying steps.

PANK3 catalyses a step that follows the step catalysed by ACAA2 [PMID 1121274, 1679347, 3194209, 6378901, 7649996, 7775433 and 13 more]; ACADM [PMID 1121274, 1679347, 2565344, 3035565, 3194209, 6378901 and 4 more]; ACADS [PMID 1121274, 1679347, 2565344, 3035565, 3194209, 6378901 and 3 more]; ACADVL [PMID 1121274, 1679347, 3194209, 6378901, 8241273, 20195903 and 1 more]; ACAT1 [PMID 676035, 1121274, 1679347, 3194209, 6378901, 8241273]; ACOT2 [PMID 1121274, 1679347, 3194209, 6378901, 8241273, 9153233 and 9 more]; ACOT7 [PMID 1121274, 1679347, 3194209, 6378901, 8241273, 9153233 and 9 more]; ACSL1 [PMID 1121274, 1679347, 3194209, 6378901, 8241273, 9784915 and 3 more]; ACSL3 [PMID 1121274, 1679347, 3194209, 6378901, 8241273, 9784915 and 3 more]; ACSL4 [PMID 1121274, 1679347, 3194209, 6378901, 8241273, 9784915 and 3 more]; ACSL5 [PMID 1121274, 1679347, 3194209, 6378901, 8241273, 9784915 and 3 more]; ACSS1 [PMID 1121274, 1679347, 3194209, 4326157, 6378901, 8241273 and 1 more]; ADH1A [PMID 1121274, 1679347, 3194209, 6378901, 8241273]; ADH1B [PMID 1121274, 1679347, 3194209, 6378901, 8241273]; ADH1C [PMID 1121274, 1679347, 3194209, 6378901, 8241273]; ADH4 [PMID 1121274, 1679347, 3194209, 6378901, 8241273]; ADH5 [PMID 1121274, 1679347, 3194209, 6378901, 8241273]; ADH6 [PMID 1121274, 1679347, 3194209, 6378901, 8241273]; ADH7 [PMID 1121274, 1679347, 3194209, 6378901, 8241273]; ALAS1 [PMID 1121274, 1679347, 2263504, 3194209, 6378901, 8241273]; ALAS2 [PMID 1121274, 1679347, 2263504, 3194209, 6378901, 8241273]; ALDH1B1 [PMID 1121274, 1679347, 3194209, 6378901, 8241273, 12654921]; ALDH2 [PMID 1121274, 1679347, 3194209, 6378901, 8241273, 12654921]; ALDH3A2 [PMID 1121274, 1679347, 3194209, 6378901, 8241273, 12654921]; ALDH6A1 [PMID 1121274, 1527093, 1679347, 3194209, 6378901, 6418146 and 2 more].
PANK3 catalyses a step that follows the step catalysed by ALDH7A1 [PMID 1121274, 1679347, 3194209, 6378901, 8241273, 12654921]; ALDH9A1 [PMID 1121274, 1679347, 3194209, 6378901, 8241273, 12654921]; BCKDHB [PMID 1121274, 1679347, 2699399, 3194209, 6378901, 8241273 and 1 more]; CPT2 [PMID 1121274, 1679347, 3194209, 6378901, 8241273]; CRAT [PMID 1121274, 1679347, 3194209, 3759988, 6378901, 8241273 and 1 more]; CS [PMID 1121274, 1679347, 3194209, 6378901, 8241273, 9933076 and 1 more]; DLD [PMID 1121274, 1679347, 3194209, 6378901, 8241273, 12372595 and 1 more]; ECHS1 [PMID 1121274, 1679347, 3194209, 6378901, 8188708, 8241273 and 3 more]; ENPP1 [PMID 1121274, 1550553, 1651711, 1679347, 3194209, 6378901 and 7 more]; ENTPD1 [PMID 1121274, 1679347, 3194209, 6378901, 7592562, 8241273 and 4 more]; ENTPD3 [PMID 1121274, 1679347, 3194209, 6378901, 7592562, 8241273 and 4 more]; ENTPD8 [PMID 1121274, 1679347, 3194209, 6378901, 7592562, 8241273 and 4 more]; GCAT [PMID 1121274, 1679347, 2263504, 3194209, 6378901, 8241273 and 1 more]; GLYAT [PMID 657530, 1121274, 1679347, 3194209, 3707752, 6378901 and 4 more]; HADH [PMID 1121274, 1679347, 3194209, 6378901, 8241273, 20195903 and 1 more]; HADHB [PMID 1121274, 1679347, 3194209, 6378901, 7649996, 7775433 and 13 more]; HMGCL [PMID 1121274, 1679347, 3194209, 6378901, 8241273, 11129331]; HMGCS2 [PMID 1121274, 1679347, 3194209, 6378901, 7893153, 8241273]; MCAT [PMID 1121274, 1679347, 3194209, 6378901, 8241273, 12882974]; MCCC1 [PMID 1121274, 1679347, 3194209, 6378901, 7059658, 8241273]; MCCC2 [PMID 1121274, 1679347, 3194209, 6378901, 7059658, 8241273]; MLYCD [PMID 1121274, 1679347, 3194209, 6378901, 8241273, 12123667 and 1 more]; NAGS [PMID 1121274, 1679347, 3194209, 6378901, 7126172, 8241273 and 3 more]; PANK1 [PMID 1591235, 5723340, 5914340, 6338006]; PANK2 [PMID 1591235, 5723340, 5914340, 6338006].
PANK3 catalyses a step that follows the step catalysed by PANK4 [PMID 1591235, 5723340, 5914340, 6338006]; PDHA1 [PMID 1121274, 1679347, 3194209, 6378901, 8241273, 12372595 and 1 more]; PDHA2 [PMID 1121274, 1679347, 3194209, 6378901, 8241273, 12372595 and 1 more]; PDHB [PMID 1121274, 1679347, 3194209, 6378901, 8241273, 12372595 and 1 more]; PDHX [PMID 1121274, 1679347, 3194209, 6378901, 8241273, 12372595 and 1 more]; PTS [PMID 1121274, 1550553, 1651711, 1679347, 3194209, 6378901 and 7 more]; SCD [PMID 1121274, 1679347, 3194209, 6378901, 8076640, 8241273 and 1 more]; SCD5 [PMID 1121274, 1679347, 3194209, 6378901, 8076640, 8241273 and 1 more]; SCP2 [PMID 1121274, 1679347, 3194209, 6378901, 8241273, 10706581]; SDS [PMID 34392, 1121274, 1679347, 3194209, 6151837, 6378901 and 5 more]; SLC25A16 [PMID 1121274, 1679347, 3194209, 6378901, 8241273, 14598172]; SPR [PMID 1121274, 1679347, 1735445, 1988962, 2355017, 3194209 and 4 more]; SUCLA2 [PMID 1121274, 1679347, 3194209, 6378901, 8241273, 9765291 and 1 more]; SUCLG1 [PMID 1121274, 1679347, 3194209, 6378901, 8241273, 9765291 and 1 more]; SUCLG2 [PMID 1121274, 1679347, 3194209, 6378901, 8241273, 9765291 and 1 more]; TUBA8 [PMID 1121274, 1679347, 3194209, 6378901, 8188708, 8241273 and 1 more]; VNN1 [PMID 10567687, 11491533, 17631502]; VNN2 [PMID 10567687, 11491533, 17631502]; VNN3P [PMID 10567687, 11491533, 17631502].
PANK3 catalyses a step that precedes the step catalysed by ACAA2 [PMID 1121274, 1679347, 3194209, 6378901, 7649996, 7775433 and 13 more]; ACACB [PMID 1121274, 1679347, 3194209, 6378901, 8241273, 10677481]; ACADM [PMID 1121274, 1679347, 1730577, 1912723, 2565344, 3035565 and 7 more]; ACADS [PMID 1121274, 1679347, 2565344, 3035565, 3194209, 6378901 and 3 more]; ACADVL [PMID 1121274, 1679347, 3194209, 6378901, 8241273, 20195903 and 1 more]; ACAT1 [PMID 676035, 1121274, 1679347, 3194209, 6378901, 8241273]; ACOT2 [PMID 1121274, 1679347, 3194209, 6378901, 8241273, 9153233 and 9 more]; ACOT7 [PMID 1121274, 1679347, 3194209, 6378901, 8241273, 9153233 and 9 more]; ACSL1 [PMID 1121274, 1679347, 3194209, 6378901, 8241273, 9784915 and 3 more]; ACSL3 [PMID 1121274, 1679347, 3194209, 6378901, 8241273, 9784915 and 3 more]; ACSL4 [PMID 1121274, 1679347, 3194209, 6378901, 8241273, 9784915 and 3 more]; ACSL5 [PMID 1121274, 1679347, 3194209, 6378901, 8241273, 9784915 and 3 more]; ACSM1 [PMID 1121274, 1679347, 3194209, 3297476, 6378901, 8241273 and 1 more]; ACSS1 [PMID 1121274, 1679347, 3194209, 4326157, 6378901, 8241273 and 1 more]; ADH1A [PMID 1121274, 1679347, 3194209, 6378901, 8241273]; ADH1B [PMID 1121274, 1679347, 3194209, 6378901, 8241273]; ADH1C [PMID 1121274, 1679347, 3194209, 6378901, 8241273]; ADH4 [PMID 1121274, 1679347, 3194209, 6378901, 8241273]; ADH5 [PMID 1121274, 1679347, 3194209, 6378901, 8241273]; ADH6 [PMID 1121274, 1679347, 3194209, 6378901, 8241273]; ADH7 [PMID 1121274, 1679347, 3194209, 6378901, 8241273]; ALDH1B1 [PMID 1121274, 1679347, 3194209, 6378901, 8241273, 12654921]; ALDH2 [PMID 1121274, 1679347, 3194209, 6378901, 8241273, 12654921]; ALDH3A1 [PMID 1591235, 5723340, 5914340]; ALDH3A2 [PMID 1121274, 1679347, 3194209, 6378901, 8241273, 12654921].
PANK3 catalyses a step that precedes the step catalysed by ALDH6A1 [PMID 1121274, 1527093, 1679347, 3194209, 6378901, 6418146 and 2 more]; ALDH7A1 [PMID 1121274, 1679347, 3194209, 6378901, 8241273, 12654921]; ALDH9A1 [PMID 1121274, 1591235, 1679347, 3194209, 5723340, 5914340 and 3 more]; BCKDHA [PMID 1121274, 1429740, 1679347, 2914958, 3194209, 6378901 and 1 more]; BCKDHB [PMID 1121274, 1429740, 1679347, 2699399, 2914958, 3194209 and 3 more]; CPT2 [PMID 1121274, 1528846, 1679347, 1988962, 3194209, 6378901 and 2 more]; CRAT [PMID 1121274, 1679347, 3194209, 3759988, 6378901, 8241273 and 1 more]; CS [PMID 1121274, 1679347, 3194209, 6378901, 8241273, 9933076 and 1 more]; DBT [PMID 1121274, 1429740, 1679347, 2914958, 3194209, 6378901 and 1 more]; DLD [PMID 1121274, 1429740, 1542694, 1679347, 2914958, 3194209 and 4 more]; DLST [PMID 1121274, 1542694, 1679347, 3194209, 6378901, 8241273]; ECHS1 [PMID 1121274, 1679347, 1730577, 1912723, 3194209, 6378901 and 4 more]; ENPP1 [PMID 1121274, 1550553, 1651711, 1679347, 3194209, 6378901 and 7 more]; ENTPD1 [PMID 1121274, 1679347, 3194209, 6378901, 7592562, 8241273]; ENTPD3 [PMID 1121274, 1679347, 3194209, 6378901, 7592562, 8241273]; ENTPD8 [PMID 1121274, 1679347, 3194209, 6378901, 7592562, 8241273]; GCAT [PMID 1121274, 1679347, 3194209, 6378901, 8241273, 10712613]; GLYAT [PMID 657530, 1121274, 1679347, 3194209, 3707752, 6378901 and 4 more]; GMPS [PMID 1121274, 1679347, 3194209, 4073493, 6378901, 8241273]; HADH [PMID 1121274, 1679347, 3194209, 6378901, 8241273, 20195903 and 1 more]; HADHB [PMID 1121274, 1679347, 3194209, 6378901, 7649996, 7775433 and 13 more]; HMGCS2 [PMID 1121274, 1679347, 3194209, 6378901, 7893153, 8241273]; MCAT [PMID 1121274, 1679347, 3194209, 6378901, 8241273, 12882974]; MCCC1 [PMID 1121274, 1679347, 3194209, 6378901, 7059658, 8241273]; MCCC2 [PMID 1121274, 1679347, 3194209, 6378901, 7059658, 8241273].
PANK3 catalyses a step that precedes the step catalysed by NAGS [PMID 1121274, 1679347, 3194209, 6378901, 7126172, 8241273 and 3 more]; OGDH [PMID 1121274, 1542694, 1679347, 3194209, 6378901, 8241273]; PANK1 [PMID 1591235, 5723340, 5914340, 6338006]; PANK2 [PMID 1591235, 5723340, 5914340, 6338006]; PANK4 [PMID 1591235, 5723340, 5914340, 6338006]; PDHA1 [PMID 1121274, 1679347, 3194209, 6378901, 8241273, 12372595 and 1 more]; PDHA2 [PMID 1121274, 1679347, 3194209, 6378901, 8241273, 12372595 and 1 more]; PDHB [PMID 1121274, 1679347, 3194209, 6378901, 8241273, 12372595 and 1 more]; PDHX [PMID 1121274, 1542694, 1679347, 3194209, 6378901, 8241273 and 2 more]; PPCS [PMID 11479594, 11923312, 12095677, 12554685, 12906824, 14523052 and 7 more]; PTS [PMID 1121274, 1550553, 1651711, 1679347, 3194209, 6378901 and 7 more]; RPL36A [PMID 11923312, 12906824, 15893380]; SCD [PMID 1121274, 1679347, 3194209, 6378901, 8076640, 8241273 and 1 more]; SCD5 [PMID 1121274, 1679347, 3194209, 6378901, 8076640, 8241273 and 1 more]; SCP2 [PMID 1121274, 1679347, 3194209, 6378901, 8241273, 10706581]; SDS [PMID 34392, 1121274, 1679347, 3194209, 6151837, 6378901 and 5 more]; SLC25A16 [PMID 1121274, 1679347, 3194209, 6378901, 8241273, 14598172]; SPR [PMID 1121274, 1679347, 1735445, 1988962, 2355017, 3194209 and 4 more]; SUCLA2 [PMID 1121274, 1679347, 3194209, 6378901, 8241273, 9765291 and 1 more]; SUCLG1 [PMID 1121274, 1679347, 3194209, 6378901, 8241273, 9765291 and 1 more]; SUCLG2 [PMID 1121274, 1679347, 3194209, 6378901, 8241273, 9765291 and 1 more].
PANK3 controls consumption of (S)-3-hydroxydecanoyl-CoA [PMID 1550553, 1651711, 7150615, 8188243, 8687463, 9553139 and 2 more]; 3-oxodecanoyl-CoA [PMID 1550553, 1651711, 7150615, 8188243, 8687463, 9553139 and 2 more]; 3-oxolauroyl-CoA [PMID 1121274, 1679347, 3194209, 6378901, 8241273]; 3alpha,7alpha,12alpha-trihydroxy-5beta-cholestan-26-al [PMID 1591235, 5723340, 5914340]; 3alpha,7alpha-dihydroxy-5beta-cholest-24-enoyl-CoA [PMID 1591235, 6338006]; acetyl-CoA(4-) [PMID 1121274, 1679347, 3194209, 6378901, 8241273]; coenzyme A(4-) [PMID 1121274, 1679347, 3194209, 6378901, 8241273]; decanoyl-CoA(4-) [PMID 1121274, 1679347, 3194209, 6378901, 8241273]; pantothenic acid.
PANK3 controls production of (R)-4'-phosphonatopantothenate(3-) [PMID 11479594, 12095677, 12554685, 14523052, 15105273, 15893380 and 5 more]; (S)-3-hydroxydecanoyl-CoA [PMID 1550553, 1651711, 7150615, 8188243, 8687463, 9553139 and 2 more]; 3-oxodecanoyl-CoA [PMID 1550553, 1651711, 7150615, 8188243, 8687463, 9553139 and 2 more]; 3-oxolauroyl-CoA [PMID 1121274, 1679347, 3194209, 6378901, 8241273]; 3alpha,7alpha,12alpha-trihydroxy-5beta-cholestan-26-al [PMID 1591235, 6338006]; 3alpha,7alpha,12alpha-trihydroxy-5beta-cholestan-26-oic acid [PMID 1591235, 5723340, 5914340]; acetyl-CoA(4-) [PMID 1121274, 1679347, 3194209, 6378901, 8241273]; coenzyme A(4-) [PMID 1121274, 1679347, 3194209, 6378901, 8241273]; decanoyl-CoA(4-) [PMID 1121274, 1679347, 3194209, 6378901, 8241273].